wnk1a (ZFIN:ZDB-GENE-080917-49)
Organism: Danio rerio
Type: Gene Ontology causal activity model

Annotated activities:
- wnk1a acts causally upstream of or within angiogenesis [PMID 25171174]